# scytalone dehydratase
EC 4.2.1.94
Class: Lyases > Carbon-oxygen lyases > Hydro-lyases
Systematic name: scytalone 7,8-hydro-lyase (1,3,8-trihydroxynaphthalene-forming)
Also called: scytalone 7,8-hydro-lyase

[Reaction]
* scytalone = 1,3,8-trihydroxynaphthalene + H2O

[Reactions in KEGG]
* Scytalone <=> 1,3,8-Naphthalenertriol + H2O (R02907)

[Substrates]
* scytalone

[Products]
* 1,3,8-trihydroxynaphthalene; H2O

[Comment]
* Involved, with EC 1.1.1.252 tetrahydroxynaphthalene reductase, in the biosynthesis of melanin in pathogenic fungi.

[Orthologs]
* scytalone dehydratase (SCD1, K17740)

[History]
* EC 4.2.1.94 created 1992

[References]
* Butler MJ et al. Partial-purification and characterization of a dehydratase associated with the pentaketide melanogenesis pathway of Phaeococcomyces sp and other fungi. Exp Mycol 12:367-376 (1988)
* Tajima S et al. Purification of a melanin biosynthetic enzyme converting scytalone to 1,3,8-trihydroxynaphthalene from Cochliobolus miyabeanus. Exp Mycol 13:69 (1989)
* Wheeler MH and Greenblatt GA. The inhibition of melanin biosynthetic reactions in Pyricularia oryzae by compounds that prevent rice blast disease. Exp Mycol 12:151-160 (1988)
